BCCIP (Homo sapiens): relations recorded in Comparative Toxicogenomics Database
Pathway Commons computed the links between genes from records about chemicals. Many just mean that two genes share a chemical or a treatment in the cited papers.

BCCIP has its state changed by ABCC1 [PMID 12018890, 23052202, 26598702]; AQP9 [PMID 15336539, 16968895, 19100828, 23563754, 25953102, 26598702]; CSF3 [PMID 22940758, 26598702]; OGA; SLC2A1 [PMID 17064664, 26598702].
BCCIP is affected by 2,2',4,4'-Tetrabromodiphenyl ether [PMID 19095052]; 2,3,7,8-tetrachlorodibenzodioxine [PMID 17101203]; Arsenic Trioxide [PMID 26598702]; Bisphenol B [PMID 34186270]; CGP 52608 [PMID 28238834]; Copper [PMID 24690739]; FR900359 [PMID 37730182]; Lactic Acid [PMID 30851411]; Resveratrol [PMID 23557933]; T-2 toxin [PMID 31863870]; aflatoxin B1 [PMID 27153756]; all-trans-retinoic acid [PMID 17218384]; aristolochic acid A [PMID 33212167]; benzo[a]pyrene [PMID 33278487]; bisphenol A [PMID 25181051, 29275510, 37567409]; bisphenol F [PMID 34186270]; cisplatin [PMID 21858171]; copper(II) sulfate [PMID 19549813]; dicrotophos [PMID 28302478]; disulfiram [PMID 24690739]; enzyme inhibitor [PMID 23301498]; ethyl methanesulfonate [PMID 23649840]; formaldehyde [PMID 23649840]; ivermectin [PMID 32959892]; lead(0) [PMID 19921347].
BCCIP is affected by methyl methanesulfonate [PMID 23649840]; piroxicam [PMID 21858171]; ribonucleotide; troglitazone [PMID 19140230]; urethane [PMID 28818685]; valproic acid [PMID 23179753, 25192806, 29154799]; vorinostat [PMID 27188386].
BCCIP is in a complex with RORA.